22-hydroxycholesterol
Macaca mulatta, Comparative Toxicogenomics Database, MeSH C003585

22-hydroxycholesterol results in increased expression of protein:
- ABCA1, NR1H3 (PMID 22156476)

22-hydroxycholesterol results in increased expression of mRNA:
- MYLIP (PMID 22156476)

Interactions in context:
- 22-hydroxycholesterol binds to and results in increased activity of NR1H3 protein (PMID 22156476)
- [22-hydroxycholesterol binds to and results in increased activity of NR1H3 protein] which results in increased export of Cholesterol (PMID 22156476)
